Target: TPX2
Organism: Homo sapiens
Identifier: Q9ULW0
Protein name: Targeting protein for Xklp2

Regulation collected from pathway and interaction resources:
AURKA (Aurora kinase A) activates TPX2 [BioGRID, HINT, HPRD, IntAct, Lit-BM-17, PhosphoPoint, PhosphoSite, SIGNOR, SPIKE, Sparser, iPTMnet; PMID 14600264, 12177045, 14580337, 18662907, 19357306, 19648931, 22110403, 24867643, 27775325, 33961781, 18773538, 20360068, 26186194, 26240182, 32284347, 33280275, 15630414, 17145710]
CDK1 (Cyclin-dependent kinase 1) inhibits TPX2 [HPRD, PhosphoSite, SIGNOR, iPTMnet, phosphoELM; PMID 29052541, 25688093]
ATM (Serine-protein kinase ATM) acts on TPX2 [SPIKE; PMID 17525332]
CDK2 (Cyclin-dependent kinase 2) inhibits TPX2 [HPRD, PhosphoSite, SIGNOR, iPTMnet, phosphoELM; PMID 25688093]
CDK5 (Cyclin-dependent kinase 5) activates TPX2 [PhosphoSite, SIGNOR, Sparser, iPTMnet; PMID 31272499]
Signalling regulators without a cited paper, each activates TPX2: MAP3K14, RAN [Wang]
Signalling regulators without a cited paper, each acts on TPX2: MAPK1 [iPTMnet]
AR (Androgen receptor) regulates transcription of TPX2 [HTRIdb; PMID 20610535]
STAT3 (Signal transducer and activator of transcription 3) induces transcription of TPX2 [Pavlidis2021; PMID 25401333]
hsa-miR-216b-3p targets the mRNA of TPX2 [miRTarBase; PMID 32169806]
hsa-miR-29c targets the mRNA of TPX2 [miRTarBase; PMID 35340555]
hsa-miR-548a-3p targets the mRNA of TPX2 [miRTarBase; PMID 32857606]
Phosphorylation at Thr72 by CDK1 [PhosphoSite, SIGNOR; PMID 25688093]; CDK2 [HPRD, PhosphoSite, SIGNOR, phosphoELM; PMID 25688093]
Phosphorylation at Ser121 by AURKA [PhosphoSite, SIGNOR, Sparser; PMID 26240182, 32284347, 33280275]
Phosphorylation at Ser125 by AURKA [PhosphoSite, SIGNOR, Sparser; PMID 26240182, 33280275]
Phosphorylation at Ser486 by CDK5 [PhosphoSite, SIGNOR, Sparser; PMID 31272499]
Phosphorylation at Ser738 by CDK1 [HPRD, PhosphoSite, phosphoELM]
Binding partners, no direction known: CRK [DOMINO, SPIKE; PMID 17474147]; NCK1 [DOMINO, SPIKE; PMID 17474147]; PIK3R1 [DOMINO, SPIKE; PMID 17474147]; SIAH2 [InnateDB, Lit-BM-17; PMID 17716627]; TPX2 [HINT, HPRD; PMID 24867643, 12177045]

Intercellular roles and location: intracellular